EC 3.4.23.5: cathepsin D

Class: Hydrolases (EC 3.-.-.-) > Acting on peptide bonds (peptidases) (EC 3.4.-.-) > Aspartic endopeptidases (EC 3.4.23.-)
Reaction catalysed:
- Specificity similar to, but narrower than, that of pepsin A. Does not cleave the 4-Gln-|-His-5 bond in B chain of insulin
Comments:
- Occurs intracellularly, in lysosomes.
- Belongs to peptidase family A1.
- Formerly EC 3.4.4.23.

Swiss-Prot proteins (11 in 11 organisms):
- Bos taurus (Bovine): CTSD (P80209)
- Canis lupus familiaris (Dog) (Canis familiaris): CTSD (Q4LAL9)
- Chionodraco hamatus (Antarctic teleost icefish) (Chaenichthys rhinoceratus hamatus): ctsd (O93428)
- Clupea harengus (Atlantic herring): ctsd (Q9DEX3)
- Dictyostelium discoideum (Social amoeba): ctsD (O76856)
- Gallus gallus (Chicken): CTSD (Q05744)
- Homo sapiens (Human): CTSD (P07339)
- Mus musculus (Mouse): Ctsd (P18242)
- Ovis aries (Sheep): CTSD (Q9MZS8)
- Rattus norvegicus (Rat): Ctsd (P24268)
- Sus scrofa (Pig): CTSD (P00795)
